MNXR179545: RXN0-1021

Reaction: GDP (MNXM1103285) + phosphate (MNXM9) = GTP (MNXM1103553)
Not balanced or not checked.

The same reaction in each source database:
- ModelSEED rxn30975 (RXN0-1021; reac_1142): GTP = Phosphate + GDP
